Category: semaphorin
Organism: Homo sapiens
Source: Almen2009, functional category of intercellular communication
Parent category: cell surface ligand

Members (10):
- SEMA4A, SEMA4C, SEMA4D, SEMA4F, SEMA4G, SEMA5A, SEMA6A, SEMA6B, SEMA6C, SEMA6D